Protein: Stat3 (signal transducer and activator of transcription 3)
Organism: Mus musculus
Source: PhosphoSitePlus regulatory sites
Protein type: DNA-binding; Motility/polarity/chemotaxis; Nuclear receptor co-regulator; Transcription factor
UniProt: P42227

Modified sites with a known effect (12):
- R31 methylation: DSFPMELrQFLAPWI | domain STAT_int | function: phosphorylation | process: signaling pathway regulation | note: decrease in STAT3 phosphorylation, regulates Leptin signaling and energy homeostasis | PMID 20798359
- C108 palmitoylation: IARIVARcLWEESRL | function: molecular association, regulation; intracellular localization | process: cell differentiation, altered; transcription, induced | protein binding: JAK2 (induced) | PMID 33029007
- K370 acetylation: KIKVCIDkDSGDVAA | domain STAT_bind | function: molecular association, regulation | process: transcription, induced; signaling pathway regulation | protein binding: NFkB-p65 (induced) | note: signaling to improve mitochondrial fusion and function; K383 may induce stronger binding, enhanced OPA1 expression | PMID 28637784
- K383 acetylation: AALRGSRkFNILGTN | domain STAT_bind | function: molecular association, regulation | process: transcription, induced; signaling pathway regulation | protein binding: NFkB-p65 (induced) | note: signaling to improve mitochondrial fusion and function; K383 may induce stronger binding, enhanced OPA1 expression | PMID 28637784
- K679 acetylation: YLYPDIPkEEAFGKY | function: acetylation; phosphorylation | process: transcription, inhibited | protein binding: SIRT1 (induced) | note: SIRT1 downregulates phosphorylation at STAT3-Y705 and transactivation, deacetylation of STAT3 | PMID 19295512
- K685 acetylation: PKEEAFGkYCRPESQ | function: acetylation; intracellular localization; phosphorylation | process: cell differentiation, induced; transcription, inhibited | protein binding: SIRT1 (induced) | note: nuclear localization; SIRT1 activation inhibitss Th17 cell differentiation through STAT3 deacetylation; SIRT1 downregulates phosphorylation at STAT3-Y705 and transactivation, deacetylation of STAT3 | PMID 19295512; 26923837; 28445726
- Y705 phosphorylation: DPGSAAPyLKTKFIC | function: activity, induced; acetylation; molecular association, regulation; ubiquitination; intracellular localization; phosphorylation | process: cell cycle regulation; carcinogenesis, induced; apoptosis, induced; cell motility, induced; signaling pathway regulation; cell growth, induced; translation, induced; transcription, inhibited; cell growth, altered; carcinogenesis, altered; carcinogenesis, inhibited; cell growth, inhibited; transcription, induced; transcription, altered; cell differentiation, induced; apoptosis, inhibited | protein binding: PDGFRA (induced); SIRT1 (induced); STAT3 (induced) | other binding: DNA (induced) | PMID 11278353; 11751994; 12684046; 15218058; 15705584; 15852015; 15923602; 16205632; 16247467; 18795895; 19015522; 19295512; 20185553; 21575863; 24526685; 25119572; 25584415; 26479789; 26675719; 26923837; 30573679; 31924651; 31934850; 32475380; 32697823; 33323974; 33539470; 33664496; 33947971; 33972660; 33985537; 34038731; 34117031; 34168048; 34380027; 34404751; 34530865; 35145233; 35411090; 35732128; 35756080; 35806005; 36088505; 36179418; 36400972; 36450257; 36672229; 36688918; 36794740; 36934646; 36976181; 37185776; 37200190; 37370133; 37567973; 38175754; 38205555; 38233383; 9234724; 9531474
- K707 acetylation: GSAAPYLkTKFICVT | function: acetylation; phosphorylation | process: transcription, inhibited | protein binding: SIRT1 (induced) | note: SIRT1 downregulates phosphorylation at STAT3-Y705 and transactivation, deacetylation of STAT3 | PMID 19295512
- K709 acetylation: AAPYLKTkFICVTPT | function: acetylation; phosphorylation | process: transcription, inhibited | protein binding: SIRT1 (induced) | note: SIRT1 downregulates phosphorylation at STAT3-Y705 and transactivation, deacetylation of STAT3 | PMID 19295512
- T717 O-GlcNAc: FICVTPTtCSNTIDL | process: transcription, inhibited | PMID 28280036
- S727 phosphorylation: NTIDLPMsPRTLDSL | function: activity, induced; molecular association, regulation; intracellular localization; phosphorylation | process: carcinogenesis, induced; cell motility, induced; transcription, induced; signaling pathway regulation; transcription, altered; neural plasticity; autophagy, induced; cell growth, induced; cell differentiation, induced; apoptosis, inhibited; cytoskeletal reorganization; translation, induced; transcription, inhibited; cell growth, altered | protein binding: PDGFRA (induced); GRIM-19 (induced); ANXA1 (induced); PIN1 (induced) | other binding: DNA (induced); DNA (disrupted) | note: Polyamine biosynthesis Induced; regulates IFN signaling;  mitochondrial respiration induced; induces PI3K/Akt and Mek/MAPK signaling | PMID 11278353; 12049654; 12684046; 14673173; 15096606; 15705584; 16205632; 16247467; 16418226; 17563747; 21575863; 21738764; 25584415; 26479789; 26573296; 27050520; 28356390; 32973302; 33788814; 34124936; 34380027; 34507993; 35732128; 35806005; 35986103; 36672229; 36688918; 37200190; 37226685; 37440406; 38175754
- S754 phosphorylation: SAGGQFEsLTFDMDL | process: carcinogenesis, inhibited; cell growth, inhibited; transcription, induced; transcription, inhibited | PMID 28188292; 37581614
